MNXR112877: Fatty Acid Omega Oxidation (C22->W-Ohc22), Endoplasmatic Reticulum

Reaction: H(+) + docosanoate + O2 + NADPH = NADP(+) + 22-hydroxydocosanoate + H2O
Mass and charge balanced.
Compounds:
- H(+) (MNXM1; mnx:PROTON), H, charge 1, SMILES [H+]
- docosanoate (MNXM7102; chebi:23858), C22H43O2, charge -1, SMILES CCCCCCCCCCCCCCCCCCCCCC(=O)[O-]
- O2 (MNXM735438; chebi:15379), O2, charge 0, SMILES O=O
- NADPH (MNXM738702; chebi:57783), C21H26N7O17P3, charge -4, SMILES NC(=O)C1=CN([C@@H]2O[C@H](COP(=O)([O-])OP(=O)([O-])OC[C@H]3O[C@@H](N4C=NC5=C4N=CN=C5N)[C@H](OP(=O)([O-])[O-])[C@@H]3O)[C@@H](O)[C@H]2O)C=CC1
- NADP(+) (MNXM5; chebi:58349), C21H25N7O17P3, charge -3, SMILES NC(=O)C1=CC=C[N+]([C@@H]2O[C@H](COP(=O)([O-])OP(=O)([O-])OC[C@H]3O[C@@H](N4C=NC5=C4N=CN=C5N)[C@H](OP(=O)([O-])[O-])[C@@H]3O)[C@@H](O)[C@H]2O)=C1
- 22-hydroxydocosanoate (MNXM6761; chebi:76304), C22H43O3, charge -1, SMILES O=C([O-])CCCCCCCCCCCCCCCCCCCCCO
- H2O (WATER; mnx:WATER), H2O, charge 0, SMILES [H]O[H]
EC numbers: 1.14.-.-

The same reaction in each source database:
- BiGG FAOXC22OHC22r (Fatty Acid Omega Oxidation (C22->W-Ohc22), Endoplasmatic Reticulum): H2O H2O + Nicotinamide adenine dinucleotide phosphate + W-Hydroxydocosanoicacid = Nicotinamide adenine dinucleotide phosphate - reduced + O2 O2 + Behenate, Docosanoate
- KEGG R09454 (docosanoate,NADPH:oxygen oxidoreductase (22-hydroxylating)): Docosanoic acid + NADPH + Oxygen + H+ <=> 22-Hydroxydocosanoate + NADP+ + H2O
- ModelSEED rxn16292 (docosanoate,NADPH:oxygen oxidoreductase (22-hydroxylating); R09454): NADPH + O2 + H+ + Docosanoate = H2O + NADP + 22-Hydroxydocosanoate
- VMH FAOXC22OHC22r: O2 + Nicotinamide adenine dinucleotide phosphate - reduced + Behenic acid => Water + Nicotinamide adenine dinucleotide phosphate + w-hydroxydocosanoicacid
